An enzyme

Reaction
* GDP-alpha-D-glucose + [(1->4)-beta-D-glucosyl]n = GDP + [(1->4)-beta-D-glucosyl]n+1

Reactions in KEGG
* 1,4-beta-D-Glucan(n+1) + GDP <=> 1,4-beta-D-Glucan(n) + GDP-glucose (R06030)
* GDP + Cellulose <=> GDP-glucose + Cellulose (R02890)

Substrates
* GDP-alpha-D-glucose; [(1->4)-beta-D-glucosyl]n

Products
* GDP; [(1->4)-beta-D-glucosyl]n+1

Pathways
* Starch and sucrose metabolism (map00500)
* Metabolic pathways (map01100)

Name of this enzyme: cellulose synthase (GDP-forming)
EC 2.4.1.29
Class: Transferases > Glycosyltransferases > Hexosyltransferases
Systematic name: GDP-alpha-D-glucose:(1->4)-beta-D-glucan 4-beta-D-glucosyltransferase (configuration-inverting)
Also called: cellulose synthase (guanosine diphosphate-forming); cellulose synthetase; guanosine diphosphoglucose-1,4-beta-glucan glucosyltransferase; guanosine diphosphoglucose-cellulose glucosyltransferase; GDP-glucose:1,4-beta-D-glucan 4-beta-D-glucosyltransferase

Comment
* Involved in the synthesis of cellulose. A similar enzyme [EC 2.4.1.12, cellulose synthase (UDP-forming)] utilizes UDP-alpha-D-glucose.

History
* EC 2.4.1.29 created 1965

References
* Chambers J and Elbein AD. Biosynthesis of glucans in mung bean seedlings. Formation of beta-(1,4)-glucans from GDP-glucose and beta-(1,3)-glucans from UDP-glucose. Arch Biochem Biophys 138:620-31 (1970) PMID:4317490
* Flowers HM et al. Biosynthesis of cellulose in vitro from guanosine diphosphate D-glucose with enzymic preparations from Phaseolus aureus and Lupinus albus. J Biol Chem 244:4969-74 (1969) PMID:5824571
